Daphnin (cpd01019) in ModelSEED biochemistry

formula C15H16O9, charge 0, mass 340.0; SMILES O=c1ccc2ccc(O[C@@H]3O[C@H](CO)[C@@H](O)[C@H](O)[C@H]3O)c(O)c2o1; InChIKey HOIXTKAYCMNVMY-PVOAASPHSA-N

Synonyms: 7-(beta-D-glucopyranosyloxy)-8-hydroxy-2H-chromen-2-one; 7-(beta-D-glucopyranosyloxy)-8-hydroxycoumarin; 7-beta-D-glucopyranosyloxy-8-hydroxy-2H-1-benzopyran-2-one; 8-hydroxy-2-oxo-2H-chromen-7-yl beta-D-glucopyranoside

KEGG C01421; MetaCyc DAPHNIN; ChEBI 17989

Formed in:
- UDP-glucose + Daphnetin => UDP + H+ + Daphnin (rxn02531, EC 2.4.1.104)
- Daphnetin + UDP-GLUCOSE => UDP + H+ + Daphnin (rxn17494, EC 2.4.1.104)
- D-Glucose + Daphnetin => H2O + Daphnin (rxn46235)